Malonyl-CoA biosynthesis in Geobacter metallireducens (strain ATCC 53774 / DSM 7210 / GS-15)

Class: Lipid metabolism

Sub-pathway: malonyl-CoA from acetyl-CoA
Step 1 of 1: Acetyl-coenzyme A carboxylase carboxyl transferase subunit alpha, gene accA (Gmet_1216), UniProt Q39WC1, EC 2.1.3.15
  N(6)-carboxybiotinyl-L-lysyl-[protein] + acetyl-CoA = N(6)-biotinyl-L-lysyl-[protein] + malonyl-CoA [RHEA:54728]
  Location: Cytoplasm
  Evidence for the pathway: by sequence model
